Ortholog: calnexin
KEGG ortholog K08054
Symbol: CANX

Pathways:
- Protein processing in endoplasmic reticulum (map04141)
- Phagosome (map04145)
- Antigen processing and presentation (map04612)
- Thyroid hormone synthesis (map04918)
- Human T-cell leukemia virus 1 infection (map05166)

Functional classification:
- KEGG Orthology (KO) > Brite Hierarchies > Protein families: genetic information processing > Chaperones and folding catalysts
- KEGG Orthology (KO) > Brite Hierarchies > Protein families: genetic information processing > Membrane trafficking
- KEGG Orthology (KO) > Brite Hierarchies > Protein families: signaling and cellular processes > Lectins
- Chaperones and folding catalysts > Other chaperones and cochaperones > Calnexin / calreticulin
- Membrane trafficking > Endocytosis > Clathrin-mediated endocytosis > Others
- Membrane trafficking > Autophagy > ER-phagy > Other ER-phagy associated proteins
- Lectins > L-type lectins

Genes in model organisms:
- Homo sapiens (human): CANX
- Mus musculus (house mouse): Canx
- Drosophila melanogaster (fruit fly): Cnx99A, CG1924, Cnx14D
- Caenorhabditis elegans (nematode): cnx-1
- Saccharomyces cerevisiae (budding yeast): CNE1
- Arabidopsis thaliana (thale cress): AT5G07340, CNX1
- Rattus norvegicus (rat): Canx
- Danio rerio (zebrafish): si:ch211-274f20.2, canx
- Schizosaccharomyces pombe (fission yeast): cnx1
- Oryza sativa japonica (Japanese rice): 4335732

References:
- Williams DB. Beyond lectins: the calnexin/calreticulin chaperone system of the endoplasmic reticulum. J Cell Sci 119:615-23 (2006) doi:10.1242/jcs.02856
- Wiest DL et al. The molecular chaperone calnexin is expressed on the surface of immature thymocytes in association with clonotype-independent CD3 complexes. EMBO J 14:3425-33 (1995) PMID:7628443
